Curated chemical-gene interactions, Comparative Toxicogenomics Database
Organism: Alligator mississippiensis

Interactions in context:
- the compound inhibits the reaction [Estradiol binds to ESR1 protein] (PMID 9118873)
- [o,p'-DDT co-treated with the compound] inhibits the reaction [Estradiol binds to ESR1 protein] (PMID 9118873)
- the compound inhibits the reaction [Promegestone binds to PGR protein] (PMID 9118873)

Compound: Dicofol (MeSH D004010)
